Pathway figure: Wnt–PCP signaling pathway in mammals
Paper: Wnt signaling in breast cancer: biological mechanisms, challenges and opportunities. Xiufang Xu, et al. Mol Cancer. 2020;19:165. PMC7686704, F2
Possible Homo sapiens genes, matched automatically to the figure's text: INTU, INVS, VANGL2, CELSR1, RYK, MUSK, PTK7, RAC1, RHOA, CDC42

Caption: Wnt–PCP signaling pathway in mammals. a Planar cell polarity of the asymmetric transmembrane complexes. b Asymmetric PCP signaling components form transmembrane complexes. c Wnt–PCP signaling pathway in mammals
